Pathway figure: The calcineurin–NFAT signaling pathway and the potential role of CEFIP
Paper: The novel cardiac z-disc protein CEFIP regulates cardiomyocyte hypertrophy by modulating calcineurin signaling. Franziska Dierck, et al. J Biol Chem. 2017 Sep 15;292(37):15180-15191. PMC5602380, F7

Caption: Model of the calcineurin–NFAT signaling pathway and the potential role of CEFIP. A model diagram depicts the cardiac localization and function of CEFIP. CEFIP is localized to the z-disc and plays an important role in calcineurin–NFAT signaling. CEFIP directly activates calcineurin, which in turn induces the expression of hypertrophic gene markers in cardiomyocytes via dephosphorylation of NFAT. Notably, CEFIP interacts and co-localizes with FHL2 that negatively regulates calcineurin signaling. However, FHL2 and CEFIP modulate calcineurin signaling in opposing and independent ways.
